ModelSEED biochemistry: reactions without an EC number (Secondary Database) (part 10 of 15)

2686 reactions.

rxn12893 | D-lactate dehydrogenase [cytochrome] 1, mitochondrial | 2 Cytochrome c3+ + Lactate <=> Pyruvate + 2 Cytochrome c2+ | BiGG DLD1; also called D-lactate dehydrogenase [cytochrome] 1
rxn12895 | Sphingosine-1-phosphate lyase | Sphinganine 1-phosphate <=> Phosphoethanolamine + C16-aldehyde | BiGG DPL1_1; not balanced as written (CPDFORMERROR)
rxn12896 | Sphingosine-1-phosphate lyase | Phytosphingosine 1-phosphate <=> Phosphoethanolamine + C16-aldehyde | BiGG DPL1_2; not balanced as written (CPDFORMERROR)
rxn12899 | Gamma-glutamyltransferase | L-Alanine + GSH <=> Cys-Gly + R-S-Alanylglycine | BiGG ECM38; not balanced as written (MI:C:-3/H:-5/O:-2/R:1/S:1)
rxn12900 | Elongation of fatty acids protein 1 | H+ + Malonyl-CoA + Lauroyl-CoA <=> CoA + CO2 + 3-keto-C14-CoA | BiGG ELO1_1; not balanced as written (CPDFORMERROR)
rxn12901 | Elongation of fatty acids protein 1 | H+ + Malonyl-CoA + Myristoyl-CoA <=> CoA + CO2 + 3-keto-C16-CoA | BiGG ELO1_2; not balanced as written (CPDFORMERROR)
rxn12902 | Elongation of fatty acids protein 2 | H+ + Malonyl-CoA + Palmitoyl-CoA <=> CoA + CO2 + 3-keto-C18-CoA | BiGG ELO2_3, ELO3_3; not balanced as written (CPDFORMERROR)
rxn12903 | Elongation of fatty acids protein 2 | H+ + Malonyl-CoA + octadecanoyl-CoA <=> CoA + CO2 + 3-keto-C20-CoA | BiGG ELO2_4, ELO3_4; not balanced as written (CPDFORMERROR)
rxn12904 | Elongation of fatty acids protein 2 | H+ + Malonyl-CoA + C20-CoA <=> CoA + CO2 + 3-keto-C22-CoA | BiGG ELO2_5, ELO3_5; not balanced as written (CPDFORMERROR)
rxn12905 | Elongation of fatty acids protein 2 | H+ + Malonyl-CoA + C22-CoA <=> CoA + CO2 + 3-keto-C24-CoA | BiGG ELO2_6, ELO3_6; not balanced as written (CPDFORMERROR)
rxn12906 | Elongation of fatty acids protein 2 | H+ + Malonyl-CoA + C24-CoA <=> CoA + CO2 + 3-keto-C26-CoA | BiGG ELO2_7, ELO3_7; not balanced as written (CPDFORMERROR)
rxn12907 | Cytochrome P450 51 | NADPH + O2 + Lanosterol <=> NADP + 4,4-dimethylcholesta-8,14,24-trienol | BiGG ERG11; not balanced as written (MI:C:-1/H:-5/O:-2|CI:1)
rxn12912 | C-4 methylsterol oxidase | 3 O2 + 4,4-dimethylzymosterol <=> intermediate-methylzymosterol-I | BiGG ERG25_1; not balanced as written (MI:H:-3/O:-4|CI:-1)
rxn12913 | C-4 methylsterol oxidase | 3 O2 + 4-methylzymosterol <=> zymosterol intermediate 1 | BiGG ERG25_2; not balanced as written (MI:H:-3/O:-4|CI:-1)
rxn12914 | Sterol-4-alpha-carboxylate 3-dehydrogenase, decarboxylating | intermediate-methylzymosterol-I <=> CO2 + H+ + intermediate-methylzymosterol-II | BiGG ERG26_1; not balanced as written (CI:2)
rxn12915 | Sterol-4-alpha-carboxylate 3-dehydrogenase, decarboxylating | zymosterol intermediate 1 <=> CO2 + H+ + zymosterol intermediate 2 | BiGG ERG26_2; not balanced as written (CI:2)
rxn12916 | 3-keto-steroid reductase | NADPH + H+ + intermediate-methylzymosterol-II <=> NADP + 4-methylzymosterol | BiGG C3STKR1, ERG27_1; also called C-3 sterol keto reductase (4-methylzymosterol)
rxn12921 | Enoyl-[acyl-carrier protein] reductase [NADPH, B-specific], mitochondrial | NADPH + H+ + trans-but-2-enoyl-ACP <=> NADP + Butyryl-ACP | BiGG ETR1_1, FAS1_1_2; also called Enoyl-[acyl-carrier protein] reductase [NADPH, B-specific]; Enoyl-[acyl-carrier-protein] reductase [NADH]; not balanced as written (CPDFORMERROR)
rxn12922 | Enoyl-[acyl-carrier protein] reductase [NADPH, B-specific], mitochondrial | NADPH + (2E)-Octadecenoyl-[acp] <=> NADP + stearoyl-ACP | BiGG ETR1_8; also called Enoyl-[acyl-carrier protein] reductase [NADPH, B-specific]; not balanced as written (CPDFORMERROR)
rxn12923 | Long-chain-fatty-acid--CoA ligase 3 | ATP + CoA + H+ + ocdca <=> PPi + AMP + octadecanoyl-CoA | BiGG FAA3_2, FAA4_2, FAT1_2; not balanced as written (CPDFORMERROR)
rxn12924 | Long-chain-fatty-acid--CoA ligase 4 | ATP + CoA + H+ + hexadecanoyl-9-ene-acid <=> PPi + AMP + hexadecanoyl-9-ene-CoA | BiGG FAA4_3, FAT1_3; not balanced as written (CPDFORMERROR)
rxn12925 | Long-chain-fatty-acid--CoA ligase 4 | ATP + CoA + H+ + Oleate <=> PPi + AMP + octadecanoyl-9-ene-CoA | BiGG FAA4_4, FAT1_4; not balanced as written (CPDFORMERROR)
rxn12926 | Long-chain-fatty-acid--CoA ligase 4 | ATP + CoA + H+ + tetradecanoyl-9-ene-acid <=> PPi + AMP + tetradecanoyl-9-ene-CoA | BiGG FAA4_5, FAT1_5; not balanced as written (CPDFORMERROR)
rxn12927 | 3-hydroxyacyl-[acyl-carrier-protein] dehydrase | 3-hydroxybutanoyl-acp <=> H2O + trans-but-2-enoyl-ACP | BiGG FAS1_1_1, HTD2_1; also called 3-hydroxyacyl-thioester dehydratase; not balanced as written (CPDFORMERROR)
rxn12928 | 3-hydroxyacyl-[acyl-carrier-protein] dehydrase | 3-hydroxyhexanoyl-acp <=> H2O + (2E)-Hexenoyl-[acp] | BiGG FAS1_2_1, HTD2_2; also called 3-hydroxyacyl-thioester dehydratase; not balanced as written (CPDFORMERROR)
rxn12929 | 3-hydroxyacyl-[acyl-carrier-protein] dehydrase | 3-hydroxyoctanoyl-acp <=> H2O + (2E)-Octenoyl-[acp] | BiGG FAS1_3_1, HTD2_3; also called 3-hydroxyacyl-thioester dehydratase; not balanced as written (MI:C:11/H:21/N:2/O:7/P:1|CI:-2)
rxn12930 | 3-hydroxyacyl-[acyl-carrier-protein] dehydrase | 3-hydroxydecanoyl-acp <=> H2O + (2E)-Decenoyl-[acp] | BiGG FAS1_4_1, HTD2_4; also called 3-hydroxyacyl-thioester dehydratase; not balanced as written (CPDFORMERROR)
rxn12931 | [Acyl-carrier-protein] acetyltransferase | CoA + Decanoyl-ACP <=> Decanoyl-CoA + ACP | BiGG FAS1_4_c
rxn12932 | 3-hydroxyacyl-[acyl-carrier-protein] dehydrase | 3-hydroxydodecanoyl-acp <=> H2O + (2E)-Dodecenoyl-[acp] | BiGG FAS1_5_1, HTD2_5; also called 3-hydroxyacyl-thioester dehydratase; not balanced as written (CPDFORMERROR)
rxn12933 | [Acyl-carrier-protein] acetyltransferase | CoA + Dodecanoyl-ACP <=> Lauroyl-CoA + ACP | BiGG FAS1_5_c
rxn12934 | 3-hydroxyacyl-[acyl-carrier-protein] dehydrase | 3-hydroxytetradecanoyl-acp <=> H2O + (2E)-Tetradecenoyl-[acp] | BiGG FAS1_6_1, HTD2_6; also called 3-hydroxyacyl-thioester dehydratase; not balanced as written (CPDFORMERROR)
rxn12935 | 3-hydroxyacyl-[acyl-carrier-protein] dehydrase | NADPH + R-3-hydroxylhe-3-Keto-C22-CoA <=> NADP + 3-hydroxy-C22-CoA | BiGG FAS1_7_1; not balanced as written (CPDFORMERROR)
rxn12936 | [Acyl-carrier-protein] acetyltransferase | CoA + stearoyl-ACP <=> ACP + octadecanoyl-CoA | BiGG FAS1_8_c; not balanced as written (CPDFORMERROR)
rxn12937 | Acyl-[acyl-carrier-protein] hydrolase | H2O + stearoyl-ACP <=> H+ + ocdca + ACP | not balanced as written (CPDFORMERROR)
rxn12938 | 3-oxoacyl-[acyl-carrier-protein] reductase | NADPH + H+ + Acetoacetyl-ACP <=> NADP + 3-hydroxybutanoyl-acp | BiGG FAS2_1_2, OAR1_1; not balanced as written (CPDFORMERROR)
rxn12939 | 3-oxoacyl-[acyl-carrier-protein] reductase | NADPH + H+ + 3-Oxohexanoyl-[acp] <=> NADP + 3-hydroxyhexanoyl-acp | BiGG FAS2_2_2, OAR1_2; not balanced as written (CPDFORMERROR)
rxn12940 | 3-oxoacyl-[acyl-carrier-protein] reductase | NADPH + H+ + 3-oxooctanoyl-acp <=> NADP + 3-hydroxyoctanoyl-acp | BiGG FAS2_3_2, OAR1_3; not balanced as written (MI:C:-11/H:-21/N:-2/O:-7/P:-1|CI:2)
rxn12941 | 3-oxoacyl-[acyl-carrier-protein] reductase | NADPH + H+ + 3-oxodecanoyl-acp <=> NADP + 3-hydroxydecanoyl-acp | BiGG FAS2_4_2, OAR1_4; not balanced as written (CPDFORMERROR)
rxn12942 | 3-oxoacyl-[acyl-carrier-protein] reductase | NADPH + H+ + 3-oxododecanoyl-acp <=> NADP + 3-hydroxydodecanoyl-acp | BiGG FAS2_5_2, OAR1_5; not balanced as written (CPDFORMERROR)
rxn12943 | 3-oxoacyl-[acyl-carrier-protein] reductase | NADPH + H+ + 3-oxotetradecanoyl-acp <=> NADP + 3-hydroxytetradecanoyl-acp | BiGG FAS2_6_2, OAR1_6; not balanced as written (CPDFORMERROR)
rxn12944 | 3-oxoacyl-[acyl-carrier-protein] reductase | NADPH + H+ + 3-oxohexadecanoyl-acp <=> NADP + 3-hydroxypalmitoyl-acp | BiGG FAS2_7_2, OAR1_7; not balanced as written (CPDFORMERROR)
rxn12945 | Very long-chain fatty acyl-CoA synthetase | ATP + CoA + H+ + C24-acid <=> PPi + AMP + C24-CoA | BiGG FAT1_6; not balanced as written (CPDFORMERROR)
rxn12946 | Very long-chain fatty acyl-CoA synthetase | ATP + CoA + C26-acid <=> PPi + AMP + C26-CoA | BiGG FAT1_7; not balanced as written (CPDFORMERROR)
rxn12948 | 1,3-beta-D-glucan-UDP glucosyltransferase | UDP-glucose + 1,3-beta-D-Glucan(n-1) <=> UDP + 1,3-beta-Glucan | BiGG FKS1, FKS3, GSC2; not balanced as written (MI:C:-12/H:-23/O:-11/R:2|CI:-1)
rxn12951 | Model-specific reaction, used to affect NADPH levels by converting NADP+ to NADPH | NADPH => NADP + H+ | dG'0 -14.4 +/- 1.5 kcal/mol (dGPredictor); BiGG FNADPH; also called NADP and NADPH exchange; not balanced as written (CI:2)
rxn12952 | Dihydroneopterin aldolase | Dihydroneopterin <=> Glycolaldehyde + 2-amino-6-(hydroxymethyl)-7,8-dihydropteridin-4-ol | BiGG FOL1_1; not balanced as written (CPDFORMERROR)
rxn12953 | 2-amino-4-hydroxy-6-hydroxymethyldihydropteridine pyrophosphokinase | ATP + 2-amino-6-(hydroxymethyl)-7,8-dihydropteridin-4-ol <=> AMP + (2-amino-4-hydroxy-7,8-dihydropteridin-6-yl)methyl-trihydrogen-diphosphate | BiGG FOL1_2; not balanced as written (CPDFORMERROR)
rxn12954 | Dihydropteroate synthase | ABEE + (2-amino-4-hydroxy-7,8-dihydropteridin-6-yl)methyl-trihydrogen-diphosphate <=> PPi + Dihydropteroate | BiGG FOL1_3; not balanced as written (CPDFORMERROR)
rxn12955 | Dihydropteroate synthase | ABEE + 2-amino-6-(hydroxymethyl)-7,8-dihydropteridin-4-ol <=> H2O + Dihydropteroate | BiGG FOL1_4; not balanced as written (CPDFORMERROR)
rxn12957 | Acyl-coenzyme A oxidase | H2O + trans-2-C18-CoA <=> 3-hydroxy-C18-CoA | BiGG FOX1_1; not balanced as written (CPDFORMERROR)
rxn12958 | Acyl-coenzyme A oxidase | H2O + trans-2-C16-CoA <=> 3-hydroxy-C16-CoA | BiGG FOX1_2; not balanced as written (CPDFORMERROR)
rxn12959 | Acyl-coenzyme A oxidase | H2O + trans-2-C14-CoA <=> 3-hydroxy-C14-CoA | BiGG FOX1_3; not balanced as written (CPDFORMERROR)
rxn12960 | Acyl-coenzyme A oxidase | H2O + trans-2-dodecaenoyl-CoA <=> 3-hydroxylauroyl-CoA | BiGG FOX1_4; not balanced as written (CPDFORMERROR)
rxn12961 | Acyl-coenzyme A oxidase | H2O + trans-2-decaenoyl-CoA <=> 3-hydroxydecanoyl-CoA | BiGG FOX1_5; not balanced as written (CPDFORMERROR)
rxn12962 | Acyl-coenzyme A oxidase | H2O + trans-delta2-octaenoyl-CoA <=> 2 H+ + 3-hydroxyoctanoyl-CoA | BiGG FOX1_6; not balanced as written (CPDFORMERROR)
rxn12963 | Acyl-coenzyme A oxidase | H2O + trans-delta2-hexaenoyl-CoA <=> 2 H+ + 3-hydroxyhexanoyl-CoA | BiGG FOX1_7; not balanced as written (CPDFORMERROR)
rxn12964 | Acyl-coenzyme A oxidase | H2O + trans-delta2-butaenoyl-CoA <=> 2 H+ + 3-Hydroxybutanoyl-CoA | BiGG FOX1_8; not balanced as written (CPDFORMERROR)
rxn12965 | D-3-hydroxyacyl-CoA dehydrogenase | NAD + 3-hydroxy-C18-CoA <=> NADH + H+ + 3-keto-C18-CoA | BiGG FOX2_1; not balanced as written (CPDFORMERROR)
rxn12966 | D-3-hydroxyacyl-CoA dehydrogenase | NAD + 3-hydroxy-C16-CoA <=> NADH + H+ + 3-keto-C16-CoA | BiGG FOX2_2; not balanced as written (CPDFORMERROR)
rxn12967 | D-3-hydroxyacyl-CoA dehydrogenase | NAD + 3-hydroxy-C14-CoA <=> NADH + H+ + 3-keto-C14-CoA | BiGG FOX2_3; not balanced as written (CPDFORMERROR)
rxn12968 | D-3-hydroxyacyl-CoA dehydrogenase | NAD + 3-hydroxylauroyl-CoA <=> NADH + H+ + 3-keto-dodecanoyl-CoA | BiGG FOX2_4; not balanced as written (CPDFORMERROR)
rxn12969 | D-3-hydroxyacyl-CoA dehydrogenase | NAD + 3-hydroxydecanoyl-CoA <=> NADH + H+ + 3-keto-decanoyl-CoA | BiGG FOX2_5; not balanced as written (CPDFORMERROR)
rxn12970 | D-3-hydroxyacyl-CoA dehydrogenase | NAD + 3-hydroxyoctanoyl-CoA <=> NADH + H+ + 3-keto-octanoyl-CoA | BiGG FOX2_6; not balanced as written (CPDFORMERROR)
rxn12971 | D-3-hydroxyacyl-CoA dehydrogenase | NAD + 3-hydroxyhexanoyl-CoA <=> NADH + H+ + 3-Oxohexanoyl-CoA | BiGG FOX2_7; not balanced as written (CPDFORMERROR)
rxn12972 | D-3-hydroxyacyl-CoA dehydrogenase | NAD + 3-Hydroxybutanoyl-CoA <=> NADH + H+ + 3-keto-butanoyl-CoA | BiGG FOX2_8; not balanced as written (CPDFORMERROR)
rxn12978 | Glycine dehydrogenase [decarboxylating], mitochondrial | Glycine + Lipoamide <=> CO2 + S-Aminomethyldihydrolipoylprotein | BiGG GCV2; also called Glycine dehydrogenase [decarboxylating]; not balanced as written (MI:R:1|CI:1)
rxn12982 | Glutaminyl-tRNA synthetase | ATP + L-Glutamine <=> PPi + AMP + Gln-tRNA(Gln) | BiGG GLN4; not balanced as written (MI:C:20/H:27/N:5/O:16/P:2/R:2|CI:-2)
rxn12983 | Hydroxyacylglutathione hydrolase, cytoplasmic isozyme | H2O + (R)-S-Lactoylglutathione => GSH + H+ + Lactate | dG'0 -8.9 +/- 0.6 kcal/mol (eQuilibrator); BiGG GLO2, GLO4; also called Hydroxyacylglutathione hydrolase; Hydroxyacylglutathione hydrolase, isozyme
rxn12987 | Uroporphyrinogen decarboxylase | 8 H+ + UroporphyrinogenIII <=> 4 CO2 + Coproporphyrinogen | BiGG HEM12
rxn12988 | Coproporphyrinogen III oxidase | O2 + Coproporphyrinogen <=> 2 CO2 + ProtoporphyrinogenIX | BiGG HEM13; not balanced as written (MI:H:-6/O:-2|CI:-2)
rxn12990 | Ferrochelatase, mitochondrial | Protoporphyrin => Heme | BiGG HEM15; also called Ferrochelatase; not balanced as written (MI:Fe:1/H:-2)
rxn12991 | Acetyl-CoA carboxylase, mitochondrial | H2O + ATP + CO2 + Acetyl-CoA <=> ADP + Phosphate + 2 H+ + Malonyl-CoA | BiGG HFA1; also called Acetyl-CoA carboxylase; acetyl-CoA carboxylase carboxyl transferase subunit alpha; acetyl-CoA carboxylase carboxyl transferase subunit beta; obsolete duplicate of rxn11196
rxn12992 | 1-(5-phosphoribosyl)-5-[(5-phosphoribosylamino)methylideneamino] imidazole-4-carboxamide isomerase | phosphoribosylformiminoaicar-phosphate <=> 5-[(5-phospho-1-deoxy-D-ribulos-1-ylamino)methylideneamino]-1-(5-phospho-D-ribosyl)imidazole-4-carboxamide | BiGG HIS6; not balanced as written (CPDFORMERROR)
rxn12993 | Imidazole glycerol phosphate synthase hisHF | L-Glutamine + 5-[(5-phospho-1-deoxy-D-ribulos-1-ylamino)methylideneamino]-1-(5-phospho-D-ribosyl)imidazole-4-carboxamide <=> L-Glutamate + H+ + D-erythro-imidazol-glycerol-phosphate + AICAR | BiGG HIS7; not balanced as written (CPDFORMERROR)
rxn12994 | 3-hydroxyacyl-thioester dehydratase | 3-hydroxypalmitoyl-acp <=> H2O + (2E)-Hexadecenoyl-[acp] | BiGG HTD2_7; not balanced as written (CPDFORMERROR)
rxn12995 | Hexokinase-1 | ATP + beta-D-Glucose <=> ADP + H+ + D-glucose-6-phosphate | dG'0 -3.3 +/- 0.3 kcal/mol (openTECR); BiGG HXK1_1, HXK2_1
rxn12999 | Microsomal beta-keto-reductase | NADPH + H+ + 3-keto-C14-CoA <=> NADP + 3-hydroxy-C14-CoA | BiGG IFA38_1; not balanced as written (CPDFORMERROR)
rxn13000 | Microsomal beta-keto-reductase | NADPH + H+ + 3-keto-C16-CoA <=> NADP + 3-hydroxy-C16-CoA | BiGG IFA38_2; not balanced as written (CPDFORMERROR)
rxn13001 | Microsomal beta-keto-reductase | NADPH + H+ + 3-keto-C18-CoA <=> NADP + 3-hydroxy-C18-CoA | BiGG IFA38_3; not balanced as written (CPDFORMERROR)
rxn13002 | Microsomal beta-keto-reductase | NADPH + H+ + 3-keto-C20-CoA <=> NADP + 3-hydroxy-C20-CoA | BiGG IFA38_4; not balanced as written (CPDFORMERROR)
rxn13003 | Microsomal beta-keto-reductase | NADPH + H+ + 3-keto-C22-CoA <=> NADP + 3-hydroxy-C22-CoA | BiGG IFA38_5; not balanced as written (CPDFORMERROR)
rxn13004 | Microsomal beta-keto-reductase | NADPH + H+ + 3-keto-C24-CoA <=> NADP + 3-hydroxy-C24-CoA | BiGG IFA38_6; not balanced as written (CPDFORMERROR)
rxn13005 | Microsomal beta-keto-reductase | NADPH + H+ + 3-keto-C26-CoA <=> NADP + 3-hydroxy-C26-CoA | BiGG IFA38_7; not balanced as written (CPDFORMERROR)
rxn13006 | Acetolactate synthase catalytic subunit, mitochondrial | Pyruvate + H+ + 2-Oxobutyrate <=> CO2 + acetohydroxybutyrate | BiGG ILV2_1; also called Acetolactate synthase catalytic subunit; not balanced as written (CPDFORMERROR)
rxn13007 | Dihydroxy-acid dehydratase, mitochondrial | 3-Methyl-2-oxobutanoate => 2-Oxo-3-hydroxyisovalerate | dG'0 -39.5 +/- 1.2 kcal/mol (Group contribution); BiGG ILV3_1, ILV3_2; also called Dihydroxy-acid dehydratase; not balanced as written (MI:O:-1)
rxn13008 | Ketol-acid reductoisomerase, mitochondrial | NADPH + ALCTT => NADP + H+ + 2-Oxo-3-hydroxyisovalerate | dG'0 -13.5 +/- 0.3 kcal/mol (eQuilibrator); BiGG ILV5_1; also called Ketol-acid reductoisomerase; not balanced as written (CI:2)
rxn13009 | Ketol-acid reductoisomerase, mitochondrial | NADPH + H+ + acetohydroxybutyrate <=> NADP + 2,3-Dihydroxy-3-methylvalerate | BiGG ILV5_2; also called Ketol-acid reductoisomerase; not balanced as written (CPDFORMERROR)
rxn13011 | Inositol-1,4,5-trisphosphate 5-phosphatase | H2O + Phosphatidylinositol 4-phosphate <=> Phosphate + 1-Phosphatidyl-myo-inositol | BiGG INP52_2, INP53_2, SAC1_2
rxn13012 | Inositol-pentakisphosphate 2-kinase | 6 ATP + L-Inositol <=> 6 ADP + 6 H+ + Phytate | BiGG IPK1
rxn13013 | Inositolphosphotransferase 1 | 1-Phosphatidyl-myo-inositol + mannose-inositol-P-D-ceramide <=> H2O + inositol-mannose-P-inositol-P-D-ceramide | BiGG IPT1_1; not balanced as written (CPDFORMERROR)
rxn13014 | Inositolphosphotransferase 1 | 1-Phosphatidyl-myo-inositol + mannose-inositol-P-P-ceramide <=> H2O + inositol-mannose-P-inositol-P-P-ceramide | BiGG IPT1_2; not balanced as written (CPDFORMERROR)
rxn13015 | Inositol phosphosphingolipids phospholipase C | 1,2-Diacyl-sn-glycerol + inositol-phosphoryl-D-ceramide <=> Ceramide + 1-Phosphatidyl-myo-inositol | BiGG ISC1_2_1; not balanced as written (CPDFORMERROR)
rxn13016 | Inositol phosphosphingolipids phospholipase C | 1,2-Diacyl-sn-glycerol + inositol-phosphoryl-P-ceramide <=> Ceramide II + 1-phosphatidyl-P-myo-inositol | BiGG ISC1_2_2; not balanced as written (CPDFORMERROR)
rxn13017 | Inositol phosphosphingolipids phospholipase C | H2O + inositol-phosphoryl-D-ceramide <=> Ceramide + Inositol 3-phosphate | BiGG ISC1_3_1; not balanced as written (CPDFORMERROR)
rxn13018 | Inositol phosphosphingolipids phospholipase C | H2O + inositol-phosphoryl-P-ceramide <=> Inositol 3-phosphate + Ceramide II | BiGG ISC1_3_2; not balanced as written (CPDFORMERROR)
rxn13020 | Sphingosine N-acyltransferase LAC1 | Sphinganine + Long-chain acyl-CoA <=> CoA + Ceramide | BiGG LAC1_1, LAG1_1; not balanced as written (MI:C:-2/H:-8/R:1|CI:-1)
rxn13021 | Sphingosine N-acyltransferase LAC1 | Phytosphingosine + Long-chain acyl-CoA <=> CoA + Ceramide II | BiGG LAC1_2, LAG1_2; not balanced as written (MI:C:-2/H:-6/R:1|CI:-1)
rxn13022 | 3-isopropylmalate dehydrogenase | NAD + 2-Isopropylmalate <=> NADH + CO2 + 4MOP | BiGG LEU2
rxn13023 | Model-specific reaction, involved in sphingoglycolipid metabolism | C26-CoA <=> Long-chain acyl-CoA | BiGG LongAcyl; not balanced as written (MI:C:2/H:5/R:-1)
rxn13024 | Lipid phosphate phosphatase 1 | H2O + diacylglycerol-pyrophosphate <=> Phosphate + 2 H+ + 1,2-diacyl-sn-glycerol 3-phosphate | BiGG LPP1
rxn13025 | Phospholipid:diacylglycerol acyltransferase | 1,2-Diacyl-sn-glycerol + Lecithin <=> CoA + glycerophosphatidylcholine | BiGG LRO1; not balanced as written (CPDFORMERROR)
rxn13026 | Uroporphyrinogen-III C-methyltransferase | S-Adenosyl-L-methionine + UroporphyrinogenIII <=> S-Adenosyl-homocysteine + Sirohydrochlorin | BiGG MET1; not balanced as written (MI:C:1/H:-1|CI:-1)
rxn13032 | Glutamyl-tRNA synthetase, mitochondrial | ATP + L-Glutamate <=> PPi + AMP + L-Glutamyl-tRNA-Glu | BiGG MSE1, YGL245W; also called Glutamyl-tRNA synthetase; Glutamyl-tRNA synthetase,; not balanced as written (MI:C:20/H:27/N:5/O:16/P:2/R:2|CI:-2)
rxn13033 | Tryptophanyl-tRNA synthetase, mitochondrial | ATP + L-Tryptophan + tRNA <=> PPi + AMP + L-Tryptophanyl-tRNA(Trp) | BiGG MSW1; also called Tryptophanyl-tRNA synthetase; not balanced as written (MI:C:5/H:4/N:5/R:-1)
rxn13038 | Model-specific reaction, used to group lipid formation for biomass production (nitrogen limited) | 0.005155 Ergosterol + 7.4e-05 Lanosterol + 6.8e-05 Fecosterol + 1.5e-05 Zymosterol + 0.000167 5,7,22,24(28)-Ergostatetraenol + 0.000302 ps_BS + 8.3e-05 Phosphatidylethanolamine + 0.00166 Lecithin + 0.003618 Triglyceride + 0.001656 1-Phosphatidyl-myo-inositol + 6.2e-05 Episterol + 4.6e-05 4,4-dimethylzymosterol + 0.004632 ergosterol-ester + 9e-06 inositol-mannose-P-inositol-P-D-ceramide + 7.5e-05 inositol-mannose-P-inositol-P-P-ceramide + 0.000723 acyl-acid <=> lipids | BiGG NLIPIDS; not balanced as written (CPDFORMERROR)
rxn13040 | Lysophospholipase NTE1 | Lecithin <=> glycerophosphatidylcholine + acyl-acid | BiGG NTE1; not balanced as written (CPDFORMERROR)
rxn13041 | Acyl-CoA desaturase 1 | O2 + 2 H+ + Myristoyl-CoA <=> 2 H2O + tetradecanoyl-9-ene-CoA | BiGG OLE1_c14; not balanced as written (CPDFORMERROR)
rxn13042 | Acyl-CoA desaturase 1 | O2 + 2 H+ + Palmitoyl-CoA <=> 2 H2O + hexadecanoyl-9-ene-CoA | BiGG OLE1_c16; not balanced as written (CPDFORMERROR)
rxn13043 | Acyl-CoA desaturase 1 | O2 + 2 H+ + octadecanoyl-CoA <=> 2 H2O + octadecanoyl-9-ene-CoA | BiGG OLE1_c18; not balanced as written (CPDFORMERROR)
rxn13045 | Phosphofructokinase 1 | ATP + D-tagatofuranose-6-phosphate <=> ADP + D-tagatofuranose-1,6-bisphosphate | BiGG PFK1_2; not balanced as written (CPDFORMERROR)
rxn13047 | Lysophospholipase 1 | lysophosphatidylcholine <=> glycerophosphatidylcholine + acyl-acid | BiGG PLB1, PLB2, PLB3; not balanced as written (CPDFORMERROR)
rxn13048 | Model-specific reaction, pools acyl-CoAs | 0.18873 Palmitoyl-CoA + 0.02997 Lauroyl-CoA + 0.053571 Myristoyl-CoA + 0.031552 Decanoyl-CoA + 0.47654 hexadecanoyl-9-ene-CoA + 0.12368 octadecanoyl-9-ene-CoA + 0.077912 octadecanoyl-CoA + 0.018042 tetradecanoyl-9-ene-CoA <=> CoA + acyl-acid | BiGG Pool_Acyl1; not balanced as written (CPDFORMERROR)
rxn13049 | Model-specific reaction, pools acyl-CoAs | 0.15423 Palmitoyl-CoA + 0.008277 Lauroyl-CoA + 0.019114 Myristoyl-CoA + 0.00829 Decanoyl-CoA + 0.60495 hexadecanoyl-9-ene-CoA + 0.1619 octadecanoyl-9-ene-CoA + 0.037531 octadecanoyl-CoA + 0.005707 tetradecanoyl-9-ene-CoA <=> Acyl-CoA | BiGG Pool_Acyl2; not balanced as written (CPDFORMERROR)
rxn13050 | 3-ketoacyl-CoA thiolase, peroxisomal | CoA + 3-keto-C18-CoA <=> Acetyl-CoA + Palmitoyl-CoA | BiGG POT1_1; also called 3-ketoacyl-CoA thiolase; not balanced as written (CPDFORMERROR)
rxn13051 | 3-ketoacyl-CoA thiolase, peroxisomal | CoA + 3-keto-C16-CoA <=> Acetyl-CoA + Myristoyl-CoA | BiGG POT1_2; also called 3-ketoacyl-CoA thiolase; not balanced as written (CPDFORMERROR)
rxn13052 | 3-ketoacyl-CoA thiolase, peroxisomal | O2 + CoA + 3-keto-C14-CoA <=> H2O + Acetyl-CoA + Lauroyl-CoA | BiGG POT1_3; also called 3-ketoacyl-CoA thiolase; not balanced as written (CPDFORMERROR)
rxn13053 | 3-ketoacyl-CoA thiolase, peroxisomal | CoA + 3-keto-dodecanoyl-CoA <=> Acetyl-CoA + Decanoyl-CoA | BiGG POT1_4; also called 3-ketoacyl-CoA thiolase; not balanced as written (CPDFORMERROR)
rxn13054 | 3-ketoacyl-CoA thiolase, peroxisomal | CoA + 3-keto-decanoyl-CoA <=> Acetyl-CoA + Octanoyl-CoA | BiGG POT1_5; also called 3-ketoacyl-CoA thiolase; not balanced as written (CPDFORMERROR)
rxn13055 | 3-ketoacyl-CoA thiolase, peroxisomal | CoA + 3-keto-octanoyl-CoA <=> Acetyl-CoA + Hexanoyl-CoA | BiGG POT1_6; also called 3-ketoacyl-CoA thiolase; not balanced as written (CPDFORMERROR)
rxn13056 | 3-ketoacyl-CoA thiolase, peroxisomal | CoA + 3-keto-butanoyl-CoA <=> 2 Acetyl-CoA | BiGG POT1_8; also called 3-ketoacyl-CoA thiolase; not balanced as written (CPDFORMERROR)
rxn13057 | Acyl-coenzyme A oxidase | O2 + octadecanoyl-CoA <=> H2O2 + trans-2-C18-CoA | BiGG POX1_1; not balanced as written (CPDFORMERROR)
rxn13058 | Acyl-coenzyme A oxidase | O2 + octadecanoyl-9-ene-CoA <=> H2O2 + trans-2-C181-CoA | BiGG POX1_10; not balanced as written (CPDFORMERROR)
rxn13059 | Acyl-coenzyme A oxidase | O2 + tetradecanoyl-9-ene-CoA <=> H2O2 + trans-2-C141-CoA | BiGG POX1_11; not balanced as written (CPDFORMERROR)
rxn13060 | Acyl-coenzyme A oxidase | O2 + free-fatty-acids-diene-even-CoA <=> H2O2 + trans-3,5-C14-CoA | BiGG POX1_12; not balanced as written (CPDFORMERROR)
rxn13061 | Acyl-coenzyme A oxidase | O2 + free-fatty-acids-diene-even-CoA <=> H2O2 + trans-3,5-C16-CoA | BiGG POX1_13; not balanced as written (CPDFORMERROR)
rxn13062 | Acyl-coenzyme A oxidase | O2 + free-fatty-acids-diene-even-CoA <=> H2O2 + trans-3,5-C18-CoA | BiGG POX1_14; not balanced as written (CPDFORMERROR)
rxn13063 | Acyl-coenzyme A oxidase | O2 + Palmitoyl-CoA <=> H2O2 + trans-2-C16-CoA | BiGG POX1_2; not balanced as written (CPDFORMERROR)
rxn13064 | Acyl-coenzyme A oxidase | O2 + Myristoyl-CoA <=> H2O2 + trans-2-C14-CoA | BiGG POX1_3; not balanced as written (CPDFORMERROR)
rxn13065 | Acyl-coenzyme A oxidase | O2 + 2 H+ + Lauroyl-CoA <=> H2O2 + trans-delta2-dodecaenoyl-CoA | BiGG POX1_4; not balanced as written (CPDFORMERROR)
rxn13066 | Acyl-coenzyme A oxidase | O2 + 2 H+ + Decanoyl-CoA <=> H2O2 + trans-delta2-decaenoyl-CoA | BiGG POX1_5; not balanced as written (CPDFORMERROR)
rxn13067 | Acyl-coenzyme A oxidase | O2 + 2 H+ + Octanoyl-CoA <=> H2O2 + trans-delta2-octaenoyl-CoA | BiGG POX1_6; not balanced as written (CPDFORMERROR)
rxn13068 | Acyl-coenzyme A oxidase | O2 + 2 H+ + Hexanoyl-CoA <=> H2O2 + trans-delta2-hexaenoyl-CoA | BiGG POX1_7; not balanced as written (CPDFORMERROR)
rxn13069 | Acyl-coenzyme A oxidase | O2 + 2 H+ + Butyryl-CoA <=> H2O2 + trans-delta2-butaenoyl-CoA | BiGG POX1_8; not balanced as written (CPDFORMERROR)
rxn13070 | Acyl-coenzyme A oxidase | O2 + hexadecanoyl-9-ene-CoA <=> H2O2 + trans-2-C161-CoA | BiGG POX1_9; not balanced as written (CPDFORMERROR)
rxn13071 | Gamma-glutamyl phosphate reductase | NADH + H+ + alpha-D-Glutamyl phosphate <=> NAD + Phosphate + L-Glutamate5-semialdehyde | dG'0 -3.0 +/- 0.4 kcal/mol (eQuilibrator); BiGG PRO2_1
rxn13072 | Gamma-glutamyl phosphate reductase | NADPH + H+ + alpha-D-Glutamyl phosphate <=> NADP + Phosphate + L-Glutamate5-semialdehyde | dG'0 -3.0 +/- 0.4 kcal/mol (eQuilibrator); BiGG PRO2_2
rxn13077 | Cytochrome b-c1 complex subunit Rieske, mitochondrial | 1.5 H+ + 2 Cytochrome c3+ + Ubiquinol-6 <=> 2 Cytochrome c2+ + Ubiquinone-9 | BiGG RIP1; also called Cytochrome b-c1 complex subunit Rieske; not balanced as written (MI:C:15/H:22.500|CI:-1.500)
rxn13078 | Ribonucleoside-diphosphate reductase large chain 1 | ADP + thioredoxin-dithiol <=> dADP + trdox | BiGG RNR1_1, RNR3; not balanced as written (CPDFORMERROR)
rxn13083 | Succinate dehydrogenase [ubiquinone] cytochrome b subunit, mitochondrial | FADH2 + Ubiquinone-9 => FAD + Ubiquinol-6 | BiGG SDH3_2; also called Succinate dehydrogenase [ubiquinone] cytochrome b subunit; not balanced as written (MI:C:-15/H:-24)
rxn13085 | Spermidine synthase | S-Adenosyl-L-methionine + Putrescine => CO2 + 5-Methylthioadenosine + Spermidine | BiGG SPE3
rxn13086 | Sporulation-specific protein 22 | 2 Lecithin <=> glycerophosphatidylcholine + lysophosphatidylcholine + acyl-acid | BiGG SPO22; not balanced as written (CPDFORMERROR)
rxn13087 | Peroxisomal 2,4-dienoyl-CoA reductase SPS19 | NADPH + H+ + trans-2-C161-CoA <=> NADP + trans-3-C16-CoA | BiGG SPS19_1; also called 2,4-dienoyl-CoA reductase SPS19; not balanced as written (CPDFORMERROR)
rxn13088 | Peroxisomal 2,4-dienoyl-CoA reductase SPS19 | NADPH + H+ + trans-2-C181-CoA <=> NADP + trans-3-C18-CoA | BiGG SPS19_2; also called 2,4-dienoyl-CoA reductase SPS19; not balanced as written (CPDFORMERROR)
rxn13089 | Peroxisomal 2,4-dienoyl-CoA reductase SPS19 | NADPH + H+ + trans-2-C141-CoA <=> NADP + trans-3-C14-CoA | BiGG SPS19_3; also called 2,4-dienoyl-CoA reductase SPS19; not balanced as written (CPDFORMERROR)
rxn13090 | Peroxisomal 2,4-dienoyl-CoA reductase SPS19 | NADPH + H+ + trans-2,4-C16-CoA <=> NADP + trans-2-C16-CoA | BiGG SPS19_4; also called 2,4-dienoyl-CoA reductase SPS19; not balanced as written (CPDFORMERROR)
rxn13091 | Peroxisomal 2,4-dienoyl-CoA reductase SPS19 | NADPH + H+ + trans-2,4-C18-CoA <=> NADP + trans-2-C18-CoA | BiGG SPS19_5; also called 2,4-dienoyl-CoA reductase SPS19; not balanced as written (CPDFORMERROR)
rxn13092 | Peroxisomal 2,4-dienoyl-CoA reductase SPS19 | NADPH + H+ + trans-2,4-C14-CoA <=> NADP + trans-2-C14-CoA | BiGG SPS19_6; also called 2,4-dienoyl-CoA reductase SPS19; not balanced as written (CPDFORMERROR)
rxn13093 | Peroxisomal acyl-coenzyme A thioester hydrolase 1 | Acyl-CoA <=> CoA + acyl-acid | BiGG TES1; also called acyl-coenzyme A thioester hydrolase 1; not balanced as written (CPDFORMERROR)
rxn13094 | Sterol esterase TGL1 | H2O + ergosterol-ester <=> H+ + Ergosterol + acyl-acid | BiGG TGL1, YEH1, YEH2; not balanced as written (CPDFORMERROR)
rxn13095 | Lipase 2 | H2O + Triglyceride <=> H+ + 1,2-Diacyl-sn-glycerol + acyl-acid | BiGG TGL2, TGL3, TGL4, TGL5; not balanced as written (CPDFORMERROR)
rxn13099 | Enoyl reductase TSC13 | NADPH + H+ + trans-2-C14-CoA <=> NADP + Myristoyl-CoA | BiGG TSC13_1; not balanced as written (CPDFORMERROR)
rxn13100 | Enoyl reductase TSC13 | NADPH + H+ + trans-2-C16-CoA <=> NADP + Palmitoyl-CoA | BiGG TSC13_2; not balanced as written (CPDFORMERROR)
rxn13101 | Enoyl reductase TSC13 | NADPH + H+ + trans-2-C18-CoA <=> NADP + octadecanoyl-CoA | BiGG TSC13_3; not balanced as written (CPDFORMERROR)
rxn13102 | Enoyl reductase TSC13 | NADPH + H+ + trans-2-C20-CoA <=> NADP + C20-CoA | BiGG TSC13_4; not balanced as written (CPDFORMERROR)
rxn13103 | Enoyl reductase TSC13 | NADPH + H+ + trans-2-C22-CoA <=> NADP + C22-CoA | BiGG TSC13_5; not balanced as written (CPDFORMERROR)
rxn13104 | Enoyl reductase TSC13 | NADPH + H+ + trans-2-C24-CoA <=> NADP + C24-CoA | BiGG TSC13_6; not balanced as written (CPDFORMERROR)
rxn13105 | Enoyl reductase TSC13 | NADPH + H+ + trans-2-C26-CoA <=> NADP + C26-CoA | BiGG TSC13_7; not balanced as written (CPDFORMERROR)
rxn13107 | 2-octaprenylphenol hydroxylase | O2 + 2 H+ + 2-nonaprenylphenol => H2O + 2-nonaprenyl-6-hydroxyphenol | BiGG U107; not balanced as written (CI:-2)
rxn13108 | 2-octaprenyl-6-methoxyphenol hydroxylase | O2 + 2-nonaprenyl-6-methoxyphenol <=> 2-nonaprenyl-6-methoxy-1,4-benzoquinone | BiGG U108; not balanced as written (CPDFORMERROR)
rxn13135 | Ribonucleoside-triphosphate reductase | ATP + thioredoxin-dithiol <=> H2O + dATP + trdox | BiGG U35; not balanced as written (CPDFORMERROR)
rxn13136 | Ribonucleoside-triphosphate reductase | GTP + thioredoxin-dithiol <=> H2O + dGTP + trdox | BiGG U36; not balanced as written (CPDFORMERROR)
rxn13137 | Ribonucleoside-triphosphate reductase | CTP + thioredoxin-dithiol <=> H2O + dCTP + trdox | BiGG U37; not balanced as written (CPDFORMERROR)
rxn13138 | Ribonucleoside-triphosphate reductase | UTP + thioredoxin-dithiol <=> H2O + dUTP + trdox | BiGG U38; not balanced as written (CPDFORMERROR)
rxn13139 | Nucleoside triphosphatase | 3 H2O + GTP => 3 Phosphate + 2 H+ + Guanosine | BiGG U39
rxn13140 | Nucleoside triphosphatase | 3 H2O + dGTP => 3 Phosphate + 2 H+ + Deoxyguanosine | BiGG U40
rxn13141 | Glucosamine-6-phosphate deaminase | H2O + D-Glucosamine1-phosphate <=> NH3 + D-fructose-6-phosphate | dG'0 -0.5 +/- 0.7 kcal/mol (eQuilibrator); BiGG U44
rxn13142 | Mannitol-1-phosphate 5-dehydrogenase | NAD + D-mannitol, 1-(dihydrogenphosphate) => H2O + NADH + D-fructose-6-phosphate | dG'0 -31.9 +/- 1.6 kcal/mol (dGPredictor); BiGG U45; not balanced as written (MI:H:1/O:1|CI:-1)
rxn13143 | Threonine dehydrogenase | H2O + NAD + L-Threonine => NADH + Acetate + Glycine + 2 H+ | dG'0 -7.2 +/- 0.7 kcal/mol (eQuilibrator); BiGG U46
rxn13146 | Polyamine oxidase | H2O + O2 + N-Acetylputrescine => H2O2 + 4-Aminobutanal + 3-Aminopropanal | BiGG U63; not balanced as written (MI:C:1/H:3|CI:1)
rxn13147 | Hypothetical enzyme | H2O + Pyruvate + H+ + Glyceraldehyde3-phosphate => Phosphate + CO2 + 1-Deoxy-D-xylulose | BiGG U71
rxn13148 | ThiG protein | L-Tyrosine + L-Cysteine + 1-Deoxy-D-xylulose <=> CO2 + 4-Methyl-5--2-hydroxyethyl-thiazole + p-methylolphenol | BiGG U72, U73, U74, U75; not balanced as written (CPDFORMERROR)
rxn13149 | Hypothetical enzyme | 2 O2 + 2 CoA + 2 CO2 + Pimeloyl-CoA => 2 H2O + 2 H+ + 3 Malonyl-CoA | BiGG U85
rxn13150 | 5-formyltetrahydrofolate cyclo-ligase | O2 + ADP + Phosphate + H+ + 5-Methyltetrahydrofolate => 2 H2O + ATP + 10-Formyltetrahydrofolate | BiGG U90, U91
rxn13163 | Model-specific reaction, involved in the elongation of fatty acids | 3-hydroxy-C14-CoA <=> trans-2-C14-CoA | BiGG Uelo_1; not balanced as written (CPDFORMERROR)
rxn13164 | Model-specific reaction, involved in the elongation of fatty acids | 3-hydroxy-C16-CoA <=> trans-2-C16-CoA | BiGG Uelo_2; not balanced as written (CPDFORMERROR)
rxn13165 | Model-specific reaction, involved in the elongation of fatty acids | 3-hydroxy-C18-CoA <=> trans-2-C18-CoA | BiGG Uelo_3; not balanced as written (CPDFORMERROR)
rxn13166 | Model-specific reaction, involved in the elongation of fatty acids | 3-hydroxy-C20-CoA <=> trans-2-C20-CoA | BiGG Uelo_4; not balanced as written (CPDFORMERROR)
rxn13167 | Model-specific reaction, involved in the elongation of fatty acids | 3-hydroxy-C22-CoA <=> H2O + trans-2-C22-CoA | BiGG Uelo_5; not balanced as written (CPDFORMERROR)